MNXR200136: reaction in the MetaNetX namespace

Reaction: Erinacine P = erinacine B + H(+) + acetate
Mass and charge balanced.
Compounds:
- Erinacine P (MNXM1366531; chebi:168778), C27H40O8, charge 0, SMILES CC(=O)O[C@@H]1C[C@@H]2C3=C(C(C)C)CC[C@]3(C)CC[C@@]2(C)[C@@H](O[C@@H]2OC[C@@H](O)[C@H](O)[C@H]2O)C=C1C=O
- erinacine B (MNXM1559901; metacycM:CPD-26058), C25H36O6, charge 0, SMILES CC(C)C1=C2[C@H]3CC=C(C=O)[C@H]4O[C@H]5[C@@H](OC[C@@H](O)[C@@H]5O)O[C@@H]4[C@]3(C)CC[C@@]2(C)CC1
- H(+) (MNXM1; mnx:PROTON), H, charge 1, SMILES [H+]
- acetate (MNXM26; chebi:30089), C2H3O2, charge -1, SMILES CC(=O)[O-]

The same reaction in each source database:
- MetaCyc RXN-23578: erinacine P => erinacine B + acetate + H+
